MNXR201154: reaction in the MetaNetX namespace

Reaction: diphosphate + alpha-humulene = (2Z,6Z)-farnesyl diphosphate
Mass and charge balanced.
Compounds:
- diphosphate (MNXM11; chebi:33019), HO7P2, charge -3, SMILES [H]OP(=O)([O-])OP(=O)([O-])[O-]
- alpha-humulene (MNXM1364207; chebi:5768), C15H24, charge 0, SMILES C/C1=C\CC/C(C)=C/CC(C)(C)/C=C/C1
- (2Z,6Z)-farnesyl diphosphate (MNXM732546; chebi:60374), C15H25O7P2, charge -3, SMILES CC(C)=CCC/C(C)=C\CC/C(C)=C\COP(=O)([O-])OP(=O)([O-])[O-]

The same reaction in each source database:
- Rhea 68780: (2Z,6Z)-farnesyl diphosphate = alpha-humulene + diphosphate
